Regulated entity: KDM4E
Type: protein
Organism: Homo sapiens
Identifier: B2RXH2
Protein name: Lysine-specific demethylase 4E

Curated causal relations that act on it:
- 2-oxoglutarate(2-) (small molecule) up-regulates the activity of KDM4E by chemical activation.
  Evidence (PMID 29981745): Histone lysine demethylases (KDMs) are 2-oxoglutarate-dependent dioxygenases (2-OGDDs) that regulate gene expression by altering chromatin structure.  2-OG is a central intermediate of the Krebs cycle, where it is produced by isocitrate dehydrogenase (IDH) isoenzymes 2 and 3.